Organism: Saccharomyces cerevisiae S288C
Source: YHTP2008, clusters from affinity purification and mass spectrometry

Subunits:
HOG1
RCK2

Complex: High-throughput cluster 269